Regulatory network pathways of fatty acid synthesis and metabolism
Integrated Transcriptomics and Metabolomics Analysis Reveals Convergent and Divergent Key Molecular Networks of Dominant Genic Male Sterility and Cytoplasmic Male Sterility in Cabbage. Nan Zhang, et al. Int J Mol Sci. 2025 Feb;26(3). PMC11818720, F6

Regulatory network pathways of fatty acid synthesis and metabolism. Red boxes indicate differential metabolites. FabG: 3-Ketoacyl-ACP reductase

Automatic matches of the figure's words to Homo sapiens gene names (unchecked): APRT, MFAP1, ATP8A2, HSD17B8, GTF2IRD1, ADGRB1, NDUFAB1, CPAT1
